N-(4-tert-butylphenyl)-4-(3-chloropyridin-2-yl)tetrahydropyrazine-1(2H)-carboxamide
Homo sapiens, Comparative Toxicogenomics Database, MeSH C475772

N-(4-tert-butylphenyl)-4-(3-chloropyridin-2-yl)tetrahydropyrazine-1(2H)-carboxamide results in decreased activity of protein:
- TRPM8, TRPV1 (PMID 29054683)

N-(4-tert-butylphenyl)-4-(3-chloropyridin-2-yl)tetrahydropyrazine-1(2H)-carboxamide results in decreased expression of mRNA:
- CDKN1A (PMID 35236803)

Interactions in context:
- N-(4-tert-butylphenyl)-4-(3-chloropyridin-2-yl)tetrahydropyrazine-1(2H)-carboxamide inhibits the reaction [Praziquantel results in increased activity of TRPM8 protein] (PMID 29054683)

Effects on cell and tissue processes:
- N-(4-tert-butylphenyl)-4-(3-chloropyridin-2-yl)tetrahydropyrazine-1(2H)-carboxamide inhibits the reaction [Menthol affects cellular iron ion homeostasis], in Lung, Epithelial Cells, Cell Line (PMID 32950532)
- N-(4-tert-butylphenyl)-4-(3-chloropyridin-2-yl)tetrahydropyrazine-1(2H)-carboxamide results in increased DNA replication, in HaCaT Cells (PMID 35236803)
- N-(4-tert-butylphenyl)-4-(3-chloropyridin-2-yl)tetrahydropyrazine-1(2H)-carboxamide results in increased DNA replication, in Epithelial Cells, Cell Line, Tumor (PMID 35236803)
- N-(4-tert-butylphenyl)-4-(3-chloropyridin-2-yl)tetrahydropyrazine-1(2H)-carboxamide inhibits the reaction [icilin results in increased positive regulation of cytosolic calcium ion concentration], in Cornea, Keratinocytes, Cell Line, Transformed (PMID 30524369)
- N-(4-tert-butylphenyl)-4-(3-chloropyridin-2-yl)tetrahydropyrazine-1(2H)-carboxamide inhibits the reaction [Menthol results in increased positive regulation of cytosolic calcium ion concentration], in Cornea, Keratinocytes, Cell Line, Transformed (PMID 30524369)
- N-(4-tert-butylphenyl)-4-(3-chloropyridin-2-yl)tetrahydropyrazine-1(2H)-carboxamide inhibits the reaction [[Praziquantel results in increased activity of TRPM8 protein] which results in increased positive regulation of cytosolic calcium ion concentration], in HEK293 Cells (PMID 29054683)
- N-(4-tert-butylphenyl)-4-(3-chloropyridin-2-yl)tetrahydropyrazine-1(2H)-carboxamide inhibits the reaction [Praziquantel results in increased positive regulation of cytosolic calcium ion concentration], in HEK293 Cells (PMID 29054683)
- N-(4-tert-butylphenyl)-4-(3-chloropyridin-2-yl)tetrahydropyrazine-1(2H)-carboxamide inhibits the reaction [icilin results in increased positive regulation of monoatomic ion transmembrane transport], in Cornea, Keratinocytes, Cell Line, Transformed (PMID 30524369)
- N-(4-tert-butylphenyl)-4-(3-chloropyridin-2-yl)tetrahydropyrazine-1(2H)-carboxamide inhibits the reaction [[Menthol affects superoxide anion generation] which results in increased abundance of Superoxides], in Lung, Epithelial Cells, Cell Line, Mitochondria (PMID 32950532)
